Reaction: 1-alkyldihydroxyacetone phosphate [side 1] = 1-alkyldihydroxyacetone phosphate [side 2]
Mass and charge balanced. Transport between compartments.
Compounds:
- 1-alkyldihydroxyacetone phosphate (MNXM741070; biggM:akdhap_hs)

The same reaction in each source database:
- BiGG: 1-alkyldihydroxyacetone phosphate [peroxisome] = 1-alkyldihydroxyacetone phosphate [cytosol]

Names: Alkyl glycerol phosphate transport

Source identifiers: BiGG AGPex
MetaNetX MNXR95616
